Equation: L-histidyl-[translation elongation factor 2] + S-adenosyl-L-methionine = 2-[(3S)-amino-3-carboxypropyl]-L-histidyl-[translation elongation factor 2] + S-methyl-5'-thioadenosine + H(+)
Left side:
- L-histidyl-[translation elongation factor 2]: GENERIC:9748; reactive part L-histidine residue (CHEBI:29979)
- S-adenosyl-L-methionine [S-adenosyl-L-methionine zwitterion]: CHEBI:59789; formula C15H23N6O5S, charge 1; SMILES C[S+](CC[C@H]([NH3+])C(=O)[O-])C[C@H]1O[C@@H](n2cnc3c(N)ncnc32)[C@H](O)[C@@H]1O
Right side:
- 2-[(3S)-amino-3-carboxypropyl]-L-histidyl-[translation elongation factor 2]: GENERIC:9749; reactive part 2-[(3S)-amino-3-carboxypropyl]-L-histidine residue (CHEBI:73995)
- S-methyl-5'-thioadenosine [5'-S-methyl-5'-thioadenosine]: CHEBI:17509; formula C11H15N5O3S, charge 0; SMILES CSC[C@H]1O[C@@H](n2cnc3c(N)ncnc32)[C@H](O)[C@@H]1O
- H(+) [hydron]: CHEBI:15378; formula H, charge 1; SMILES [H+]
Reaction SMILES (left to right): *N[C@@H](CC1=CNC=N1)C(*)=O.C[S+](CC[C@H]([NH3+])C(=O)[O-])C[C@H]1O[C@@H](N2C=NC3=C2N=CN=C3N)[C@H](O)[C@@H]1O>>*N[C@@H](CC1=CN=C(CC[C@H]([NH3+])C(=O)[O-])N1)C(*)=O.CSC[C@H]1O[C@@H](N2C=NC3=C2N=CN=C3N)[C@H](O)[C@@H]1O.[H+]
Status: approved, chemically balanced.

Enzymes curated in Swiss-Prot (29 proteins, 29 organisms):
- Pyrococcus horikoshii (strain ATCC 700860 / DSM 12428 / JCM 9974 / NBRC 100139 / OT-3): dph2 (O58832; experimental; PMID:20559380)
- Saccharomyces cerevisiae (strain ATCC 204508 / S288c) (Baker's yeast): DPH1 (P40487; experimental; PMID:24422557, PMID:15485916, PMID:31463593)
- Aspergillus fumigatus (strain ATCC MYA-4609 / CBS 101355 / FGSC A1100 / Af293) (Neosartorya fumigata): dph1 (Q4X0S7; by similarity)
- Aspergillus nidulans (strain FGSC A4 / ATCC 38163 / CBS 112.46 / NRRL 194 / M139) (Emericella nidulans): dph1 (Q5AZJ7; by similarity)
- Bos taurus (Bovine): DPH1 (Q3SYT1; by similarity)
- Caenorhabditis elegans: dph-1 (P49958; by similarity)
- Candida albicans (strain SC5314 / ATCC MYA-2876) (Yeast): DPH1 (Q59MG1; by similarity)
- Candida glabrata (strain ATCC 2001 / BCRC 20586 / JCM 3761 / NBRC 0622 / NRRL Y-65 / CBS 138) (Yeast) (Nakaseomyces glabratus): DPH1 (Q6FTG1; by similarity)
- Cricetulus griseus (Chinese hamster) (Cricetulus barabensis griseus): DPH1 (A0A8C2MDK8; by similarity)
- Cryptococcus deneoformans (strain B-3501A) (Cryptococcus neoformans var. neoformans serotype D): DPH1 (P0CN19; by similarity)
- Cryptococcus deneoformans (strain JEC21 / ATCC MYA-565) (Cryptococcus neoformans var. neoformans serotype D): DPH1 (P0CN18; by similarity)
- Danio rerio (Zebrafish) (Brachydanio rerio): dph1 (Q567W6; by similarity)
- Debaryomyces hansenii (strain ATCC 36239 / CBS 767 / BCRC 21394 / JCM 1990 / NBRC 0083 / IGC 2968) (Yeast) (Torulaspora hansenii): DPH1 (Q6BPU5; by similarity)
- Dictyostelium discoideum (Social amoeba): dph1 (Q54PW5; by similarity)
- Encephalitozoon cuniculi (strain GB-M1) (Microsporidian parasite): DPH1 (Q8SUZ5; by similarity)
- Eremothecium gossypii (strain ATCC 10895 / CBS 109.51 / FGSC 9923 / NRRL Y-1056) (Yeast) (Ashbya gossypii): DPH1 (Q75AZ9; by similarity)
- Gallus gallus (Chicken): DPH1 (Q5ZHX9; by similarity)
- Gibberella zeae (strain ATCC MYA-4620 / CBS 123657 / FGSC 9075 / NRRL 31084 / PH-1) (Wheat head blight fungus) (Fusarium graminearum): DPH1 (Q4IQ72; by similarity)
- Homo sapiens (Human): DPH1 (Q9BZG8; by similarity)
- Kluyveromyces lactis (strain ATCC 8585 / CBS 2359 / DSM 70799 / NBRC 1267 / NRRL Y-1140 / WM37) (Yeast) (Candida sphaerica): DPH1 (Q6CLC9; by similarity)
- Methanocaldococcus jannaschii (strain ATCC 43067 / DSM 2661 / JAL-1 / JCM 10045 / NBRC 100440) (Methanococcus jannaschii): dph2 (Q57907; by similarity)
- Mus musculus (Mouse): Dph1 (Q5NCQ5; curator inference; PMID:15485916)
- Mycosarcoma maydis (Corn smut fungus) (Ustilago maydis): DPH1 (Q4PA25; by similarity)
- Nematostella vectensis (Starlet sea anemone): dph1 (A7SLX5; by similarity)
- Neurospora crassa (strain ATCC 24698 / 74-OR23-1A / CBS 708.71 / DSM 1257 / FGSC 987): dph-1 (Q7SC98; by similarity)
- Penaeus vannamei (Whiteleg shrimp) (Litopenaeus vannamei): (Q3T7C9; by similarity)
- Schizosaccharomyces pombe (strain 972 / ATCC 24843) (Fission yeast): dph1 (O59713; by similarity)
- Xenopus laevis (African clawed frog): dph1 (Q6GPQ5; by similarity)
- Yarrowia lipolytica (strain CLIB 122 / E 150) (Yeast) (Candida lipolytica): DPH1 (Q6C0S8; by similarity)

Literature: PMID:20931132, PMID:15485916, PMID:20559380

Enzyme classification: EC 2.5.1.108, 2-(3-amino-3-carboxypropyl)histidine synthase
Gene Ontology function: GO:0090560 2-(3-amino-3-carboxypropyl)histidine synthase activity
Cross-references: MetaCyc RXN-11371; KEGG R10455
Rhea entry RHEA:36783.
